MNXR182105: phosphatidylserine decarboxylase

Reaction: CO2 + PE(20:0/18:3(9Z,12Z,15Z)) = H(+) + 20:0-18:3-PS
Mass and charge balanced.
Compounds:
- CO2 (MNXM13; chebi:16526), CO2, charge 0, SMILES O=C=O
- PE(20:0/18:3(9Z,12Z,15Z)) (MNXM32596; chebi:171354), C43H80NO8P, charge 0, SMILES CC/C=C\C/C=C\C/C=C\CCCCCCCC(=O)O[C@H](COC(=O)CCCCCCCCCCCCCCCCCCC)COP(=O)(O)OCCN
- H(+) (MNXM1; mnx:PROTON), H, charge 1, SMILES [H+]
- 20:0-18:3-PS (MNXM32597; chebi:191348), C44H79NO10P, charge -1, SMILES CC/C=C\C/C=C\C/C=C\CCCCCCCC(=O)O[C@H](COC(=O)CCCCCCCCCCCCCCCCCCC)COP(=O)([O-])OC[C@H]([NH3+])C(=O)[O-]
EC numbers: 4.1.1.65 (phosphatidylserine decarboxylase)

The same reaction in each source database:
- ModelSEED rxn36971 (phosphatidylserine decarboxylase; PHOSPHASERDECARB-RXN.c.metaexp.CPD-8385_CPD-8398; PS decarboxylase; phosphatidyl-L-serine carboxy-lyase; phosphatidyl-L-serine carboxy-lyase (phosphatidylethanolamine-forming)): H+ + 1-20:0-2-18:3-phosphatidylserine = CO2 + 1-20:0-2-18:3-phosphatidylethanolamine
- ModelSEED rxn36994 (phosphatidylserine decarboxylase; PHOSPHASERDECARB-RXN.m.metaexp.CPD-8385_CPD-8398; PS decarboxylase; phosphatidyl-L-serine carboxy-lyase; phosphatidyl-L-serine carboxy-lyase (phosphatidylethanolamine-forming)): H+ + 1-20:0-2-18:3-phosphatidylserine = CO2 + 1-20:0-2-18:3-phosphatidylethanolamine
